ZNF134 (zinc finger protein 134)
Homo sapiens, CollecTRI2

Regulator class: DNA-binding transcription factor
Content: signed links from curated resources and from text mining of abstracts (ExTRI2); counts in brackets are statements of an increase or a decrease

Targets with no sign in the literature, given a positive sign by the database's default rules (1):
- CDKN2A (cyclin dependent kinase inhibitor 2A): HTRI; PMID 19340300
